GINsim logical model, repository safae-elmazouri/E.coli-Fe-S-Regulatory-Model: Step1

This is a logical model of the Escherichia coli stress response network, focusing on the regulation of iron–sulfur (Fe–S) cluster biogenesis and its coordination with oxidative, nitrosative, and iron-homeostasis stresses. 

The model extends a previously published framework (Hammami et al., 2023) by integrating additional regulators, stress signals, and small-RNA–mediated interactions relevant to Fe–S metabolism.

The regulatory network comprises 21 nodes and 45 directed interactions (activations and inhibitions), representing transcriptional, post-transcriptional, and functional regulatory effects.


Species
- NO_ext: levels 0-1; fixed. The NO_ext node represents the presence of extracellular nitric oxide.  0: absence of extracellular NOext 1: presence of extracellular NOext  NO_ext concentrations are abstracted to capture stress exposure rather than precise dosage.
- H2O2_ext: levels 0-1; fixed. The H2O2_ext node represents host oxidative bursts  0: absence of extracellular H2O2 ext  1: presence of extracellular H2O2 ext  H2O2_ext concentrations are abstracted to capture stress exposure rather than precise dosage.
- O2: levels 0-1; fixed. The O2 node represents ambient oxygen availability:  0: anaerobiosis (absence of oxygen) 1: aerobiosis (presence of oxygen)
- Fe_ext: levels 0-1; fixed. Fe_ext node represents extracellular iron availability.  0: iron starvation, corresponding to external iron concentrations below 5 μM (Hartmann and Braun, 1981) 1: iron-replete conditions, corresponding to concentrations above 5–10 μM (Klebba et al., 1982; Andrews et al., 2003)
- Fe_free: levels 0-2. The Fefree node represents intracellular free iron level (Fe2+).  Fe_ext --> Fe_free Iron import from the medium.  O2 --| Fe_free Oxygen lowers iron solubility, thus its availability. (Beauchene, 2017)  Fur --| Fe_free (Threshold = 2) Fur represses iron import genes when iron is sufficient for the cell. (Hantke, 1981)  RyhB --> Fe_free  RyhB inhibits translation of iron using genes, leading to iron release in the cell, and activates ShiA translation. The latter activation leads to shikimate production, which is a a siderophore precursor. (Jacques, 2006;  Prévost, 2007)  OxyR --| Fe_free Dps an
- Fur: levels 0-2. Fe_free --| Fur (Thresholds 1 & 2)  Iron activates Fur repression activity by binding to Fur (Holo-Fur). [Post-Translationnal] (Hantke, 1981)  OxyR --> Fur OxyR activates Fur transcription in order to make it play the role of "iron scavenger" during oxidative stress (Varghese, 2007)  H2O2 --| Fur H2O2 disrupts Holo-Fur repression activity by oxidizing iron. [Post-Translationnal] (VAnjem, 2012; Varghese, 2007)  NO --ı Fur NO can directly inhibit Fur via nitrosylation of its Fe²⁺ cofactor (D’Autréaux, 2002) However, Fur is not a primary NO sensor and is predominantly affected indirectly during n
- RyhB: levels 0-2. The RyhB node represents RyhB expression levels.  Fur --| RyhB (Thresholds 1 & 2) Fur represses RyhB transcription. (Massé, 2002)   Multivalued, since RyhB inhibits IscSUA at the first threshold, then ErpA (Desnoyers, 2009; Mandin, 2016)  RyhB multivalued levels is due to the following postulates: * RyhB inhibits its targets with a threshold-linear response (Levine, 2007) * RyhB inhibits first IscSUA and then ErpA (Data from Mandin). This specific order is required to observe the peak of ErpA levels in intermediate iron conditions * RyhB at level 2 represses part of the sufABCDSE transcript, w
- H2O2: levels 0-1. The H2O2 node represents intracellular hydrogen peroxide concentration.  0: [H2O2] < 50 nM 1: [H2O2] ≥ 50 nM, corresponding to oxidative stress sufficient to activate OxyR (Aslund 1999, Seaver and Imlay, 2001 (PMID: 11717277); Imlay, 2019)  H2O2_ext --> H2O2 Because hydrogen peroxide readily diffuses across bacterial membranes, extracellular H₂O₂ can enter the cell and elevate intracellular H₂O₂ levels (Imlay, 2001) PMID: 11717276  O2 --> H2O2  Oxidative stress can occur at O2 = 1, if Hpx is absent and free iron levels are elevated (Varghese, 2007).  Hpx --| H2O2 H2O2 can be scavenged by AhpCF
- Ox_OxyR: levels 0-1. OxyR transcription factor + (Dps/YaaA).  H2O2 --> Ox_OxyR The Ox_OxyR node represents the oxidized, transcriptionally active form of OxyR. It is activated if [H2O2] ≥ 50 nM (Seaver and Imlay 2001 (PMID: 11717277) ; Imlay 2019)
- Hpx: levels 0-2. Hpx = KatG+ AhpCF  The Hpx node represents the combined expression of KatG and AhpCF, with KatE omitted due to its negligible contribution (Seaver and Imlay, 2001 (PMID: 11717276)).  Hpx is induced by Ox_OxyR (Seaver and Imlay, 2001 (PMID: 11717277); Imlay, 2019)  OxyR --> Hpx (level 2) OxyR activates transcription of Hpx (Imlay, 2013)  Hpx presents basal expression level (level 1) under aerobic conditions (Gonzalez, 1997)
- Suf: levels 0-2. The Suf node represents expression of the sufABCDSE operon and is modeled with three levels: 0: no expression 1: intermediate expression 2: high expression   Fur --| Suf [TF] Fur represses Suf transcription. (Patzer, 1999; Lee, 2008) The inhibition threshold avoids situations where neither Isc and Suf are present in the WT, especially when Fe_ext = 1 (regardless of O2).  NsrR --| Suf sufA is a direct NsrR binding target at the DNA level (Partridge et al., 2009). However, NsrR contributes only modestly to suf repression and is not the dominant regulator (Chhabra et al., 2015). Accordingly, NsrR
- IscR: levels 0-2. IscSUA --> IscR [Post-translationnal] IscSUA delivers Fe-S cluster to IscR. (Vinella, 2013)  IscR:1 --> IscR:2 IscR-apo must be present before being matured to IscR-holo.  OxyS --> IscR:1 [Post-transcriptional] OxyS increases iscR mRNA levels under oxidative stress (Baussier, 2024)   H2O2 --| IscR:2 [Post-translationnal] H2O2 inactivate Fe-S bound IscR by oxidizing the Fe-S. (Imlay, 2013)  NO --| IscR:2 Nitric oxide destabilizes the Fe–S cluster of IscR, shifting IscR from the holo to the apo form. (Hyduke, 2007; Pullan, 2007; Choi, 2020)  FnrS --| IscR:1 [Post-transcriptional] Under anaerobio
- Isc: levels 0-1. IscR:2 --| Isc IscR in it's holo form, represses IscRSUA transcription [TF] (Schwartz, 2001)  RyhB --| Isc RyhB inhibits translation of IscSUA, but not IscR (Desnoyers, 2009; Prévost, 2025)   H2O2 --| Isc ROS can inactivate the Fe-S of IscSUA. [Post-translationnal] (Imlay, 2013)   Notes: During anaerobiosis, IscSUA is more active, and as a consequence IscR is more in its holo state :"IscR [2Fe-2S] cluster occupancy is greater under anaerobic growth conditions"  (Giel, 2013)
- ErpA: levels 0-1. The ErpA node represents expression of the Fe–S carrier protein ErpA.  IscR --| ErpA IscR represses ErpA transcription in its holo-form. [TF] (Giel, 2006)  RyhB --| ErpA RyhB inhibits ErpA translation. [RNA] (Nachin, 2003; Patrick, 2013; Mandin, 2016)
- NfuA: levels 0-1. The NfuA node represents expression of the Fe–S carrier protein NfuA  IscR --| NfuA IscR-holo represses NfuA transcription. [TF] (Giel, 2006)
- NO: levels 0-1. The NO node represents intracellular nitric oxide availability.  NO = 1 represents NO levels sufficient to trigger nitrosative stress responses, including OxyR S-nitrosylation and inhibition of NsrR, FNR, Fur and IscR. Intracellular NO increases in response to extracellular NO.  NO_ext --> NO Host-derived nitric oxide freely diffuses across bacterial membranes, increasing intracellular NO levels (Fang, 2004; Poole, 2005).  NO --| NO NO detoxification such as Hmp and NorVW (Poole, 2005) was abstracted as a negative autoregulation of intracellular NO, rather than modeled explicitly.  Note: Absol
- SNO_OxyR: levels 0-1. The SNO_OxyR node represents the S-nitrosylated form of OxyR.   NO --> SNO_OxyR It is activated under anaerobic conditions by nitric oxide under signaling conditions, as demonstrated using the NO donors CysNO (200 µM) and GSNO (200 µM), which induce OxyR S-nitrosylation without causing toxic nitrosative stress (Seth et al., 2012).
- FNR: levels 0-1. The FNR node represents the activity of the global transcriptional regulator FNR, which mediates the transition between aerobic and anaerobic metabolism.   FNR activity depends on the integrity of its [4Fe–4S] cluster and is inhibited by oxygen through oxidative cluster conversion and dimer disassembly (Khoroshilova et al., 1997; Lazazzera et al., 1996; Sutton et al., 2004).   Nitric oxide can also inactivate FNR via nitrosylation of the Fe–S cluster, although FNR primarily functions as a secondary safeguard against NO stress (Cruz-Ramos et al., 2002; Crack et al., 2013).  FNR is modeled as a
- FnrS: levels 0-1. The FnrS node represents the small regulatory RNA FnrS, which contributes to metabolic reprogramming under anaerobic conditions.   FnrS expression is strictly dependent on active FNR (Durand and Storz, 2010; Boysen et al., 2010).
- OxyS: levels 0-1. The OxyS node represents the expression of the OxyR-dependent small RNA oxyS.   OxyS is transcriptionally activated by the oxidized form of Ox_OxyR in response to H2O2–induced oxidative stress (Altuvia 1997; Gonzalez 1999 ; Bak 2015).
- NsrR: levels 0-1. The NsrR node represents the repression activity of the NO-sensitive transcription factor NsrR, a global regulator of genes involved in nitrosative stress protection (Beaumont, 2004; Tucker, 2008).   NsrR is inactivated by NO via modification of its Fe–S cluster, and NO donors such as spermine NONOate (50 µM) and DETA-NONOate (100 µM) are sufficient to relieve NsrR-mediated repression (Bodenmiller and Spiro, 2006; Rankin, 2008).

Logical rules
- Fe_free: level 2 if (Fe_ext and not O2 and (not Fur or (RyhB and Fur))) or (Fe_ext and O2 and (RyhB or (H2O2 and not Fur))); level 1 if (not Fe_ext and ((H2O2 and not Ox_OxyR) or RyhB)) or (Fe_ext and not O2 and Fur and not RyhB) or (Fe_ext and O2 and not RyhB and not (H2O2 and not Fur)); level 0 if not Fe_ext and not RyhB and (not H2O2 or (H2O2 and Ox_OxyR)); otherwise 0
   inputs: Fur (inhibits), O2 (inhibits), Ox_OxyR (inhibits), RyhB (activates), H2O2 (activates), Fe_ext (activates)
- Fur: level 2 if Fe_free:2 and not H2O2 and not NO; level 1 if (Fe_free:1 and not H2O2 and not NO) or ((Fe_free:1 or Fe_free:2) and H2O2 and Ox_OxyR and not NO); otherwise 0
   inputs: Fe_free (regulates), Ox_OxyR (activates), NO (inhibits), H2O2 (inhibits)
- RyhB: level 2 if not Fur; level 1 if Fur:1; level 0 if Fur:2; otherwise 0
   inputs: Fur (regulates)
- H2O2: level 1 if (O2:1 and not Hpx and Fe_free) or (H2O2_ext and not Hpx:2); otherwise 0
   inputs: Hpx (regulates), O2 (activates), Fe_free (activates), H2O2_ext (activates)
- Ox_OxyR: level 1 if H2O2; otherwise 0
   inputs: H2O2 (activates)
- Hpx: level 2 if Ox_OxyR; level 1 if not Ox_OxyR; otherwise 0
   inputs: Ox_OxyR (activates)
- Suf: level 2 if not Fur and IscR:1 and (SNO_OxyR or (not SNO_OxyR and Ox_OxyR and OxyS) or (not SNO_OxyR and not NsrR and not RyhB and not (Ox_OxyR and OxyS))); level 1 if (not Fur and not IscR:1 and not (not SNO_OxyR and not Ox_OxyR and NsrR)) or (not Fur and IscR and not SNO_OxyR and not (Ox_OxyR and OxyS) and (NsrR or RyhB)); otherwise 0
   inputs: Fur (inhibits), OxyS (activates), SNO_OxyR (activates), Ox_OxyR (activates), NsrR (inhibits), RyhB (inhibits), IscR (activates)
- IscR: level 2 if not NO and not H2O2 and Isc and (IscR:1 or IscR:2) and not (not OxyS and FnrS and IscR:1); level 1 if not (not OxyS and FnrS and (not IscR or IscR:1)) and not (not NO and not H2O2 and Isc and (IscR:1 or IscR:2) and not (not OxyS and FnrS and IscR:1)); otherwise 0
   inputs: OxyS (activates), IscR (regulates), Isc (activates), FnrS (inhibits), NO (inhibits), H2O2 (inhibits)
- Isc: level 1 if not RyhB and not H2O2 and not IscR; otherwise 0
   inputs: RyhB (inhibits), IscR (inhibits), H2O2 (inhibits)
- ErpA: level 1 if not IscR and not RyhB; otherwise 0
   inputs: RyhB (inhibits), IscR (inhibits)
- NfuA: level 1 if not IscR; otherwise 0
   inputs: IscR (inhibits)
- NO: level 1 if NO_ext and not NO; otherwise 0
   inputs: NO_ext (activates), NO (inhibits)
- SNO_OxyR: level 1 if NO and not O2; otherwise 0
   inputs: O2 (inhibits), NO (activates)
- FNR: level 1 if not O2 and not NO; otherwise 0
   inputs: O2 (inhibits), NO (inhibits)
- FnrS: level 1 if FNR; otherwise 0
   inputs: FNR (activates)
- OxyS: level 1 if Ox_OxyR; otherwise 0
   inputs: Ox_OxyR (activates)
- NsrR: level 1 if not NO; otherwise 0
   inputs: NO (inhibits)